MNXR198280: S-adenosyl-L-methionine:(E)-prop-1-ene-1,2,3-tricarboxylate 2'-O-methyltransferase

Reaction: S-adenosyl-L-homocysteine (MNXM1102167) + (E)-3-(methoxycarbonyl)pent-2-enedioate (MNXM735059) = S-adenosyl-L-methionine (MNXM1363767) + trans-aconitate (MNXM728255)
Mass and charge balanced.
Compounds:
- S-adenosyl-L-homocysteine (MNXM1102167; chebi:57856), C14H20N6O5S, charge 0, SMILES NC1=NC=NC2=C1N=CN2[C@@H]1O[C@H](CSCC[C@H]([NH3+])C(=O)[O-])[C@@H](O)[C@H]1O
- (E)-3-(methoxycarbonyl)pent-2-enedioate (MNXM735059; chebi:57470), C7H6O6, charge -2, SMILES COC(=O)/C(=C/C(=O)[O-])CC(=O)[O-]
- S-adenosyl-L-methionine (MNXM1363767; chebi:59789), C15H23N6O5S, charge 1, SMILES C[S+](CC[C@H]([NH3+])C(=O)[O-])C[C@H]1O[C@@H](N2C=NC3=C2N=CN=C3N)[C@H](O)[C@@H]1O
- trans-aconitate (MNXM728255; chebi:15708), C6H3O6, charge -3, SMILES O=C([O-])/C=C(\CC(=O)[O-])C(=O)[O-]
EC numbers: 2.1.1.144 (trans-aconitate 2-methyltransferase)

The same reaction in each source database:
- KEGG R05763 (S-adenosyl-L-methionine:(E)-prop-1-ene-1,2,3-tricarboxylate 2'-O-methyltransferase): S-Adenosyl-L-methionine + trans-Aconitate <=> S-Adenosyl-L-homocysteine + (E)-3-(Methoxycarbonyl)pent-2-enedioate
- MetaCyc RXN0-2441: S-adenosyl-L-methionine + trans-aconitate => (E)-3-(methoxycarbonyl)pent-2-enedioate + S-adenosyl-L-homocysteine
- Rhea 14969: trans-aconitate + S-adenosyl-L-methionine = (E)-3-(methoxycarbonyl)pent-2-enedioate + S-adenosyl-L-homocysteine
- ModelSEED rxn04016 (S-adenosyl-L-methionine:(E)-prop-1-ene-1,2,3-tricarboxylate 2'-O-methyltransferase; 2'-O-methyltransferase; R05763; S-adenosyl-L-methionine:(E)-prop-1-ene-1,2,3-tricarboxylate; Trans-aconitate methyltransferase; trans-aconitate 2-methyltransferase): S-Adenosyl-L-methionine + trans-Aconitate = S-Adenosyl-homocysteine + (E)-3-(Methoxycarbonyl)pent-2-enedioate
